valine amidinotransferase
Rhea reaction RHEA:82195

Enzyme classification: EC 2.1.4.4, valine amidinotransferase
Equation: L-valine + L-arginine = N-amidino-L-valine + L-ornithine
Left side:
- L-valine [L-valine zwitterion]: CHEBI:57762; formula C5H11NO2, charge 0; SMILES CC(C)[C@H]([NH3+])C(=O)[O-]
- L-arginine [L-argininium(1+)]: CHEBI:32682; formula C6H15N4O2, charge 1; SMILES NC(=[NH2+])NCCC[C@H]([NH3+])C(=O)[O-]
Right side:
- N-amidino-L-valine [N-amidino-L-valine(1−)]: CHEBI:232085; formula C6H13N3O2, charge 0; SMILES CC(C)[C@H](NC(N)=[NH2+])C(=O)[O-]
- L-ornithine [L-ornithinium(1+)]: CHEBI:46911; formula C5H13N2O2, charge 1; SMILES [NH3+]CCC[C@H]([NH3+])C(=O)[O-]
Reaction SMILES (left to right): CC(C)[C@H]([NH3+])C(=O)[O-].NC(=[NH2+])NCCC[C@H]([NH3+])C(=O)[O-]>>CC(C)[C@H](NC(N)=[NH2+])C(=O)[O-].[NH3+]CCC[C@H]([NH3+])C(=O)[O-]
Status: approved, chemically balanced.
Cross-references: MetaCyc RXN-24657; KEGG R13429

Enzymes curated in Swiss-Prot (1 proteins, 1 organisms):
- Salinispora tropica (strain ATCC BAA-916 / DSM 44818 / JCM 13857 / NBRC 105044 / CNB-440): st-amdt, Valine amidinotransferase (A4X5N0; physiological direction left-to-right; experimental; PMID:27289319)

Literature: PMID:27289319
